Subunit: UBE2D3
Organism: Homo sapiens

Complexes listed under this subunit:
UBE2D3 x4 [PDB; PDB:1x23]
UBE4B, UBE2D3 [PDB; PDB:3l1z]
BMI1, UBE2D3, RNF2 [PDB; PDB:3rpg]
UBE2D3 x2, PCGF5 x2, RNF2 x2 [PDB; PDB:4s3o]